CellML model, repository ModelEngineering/ExplorerSB: Mechanism of the Frank-Starling law-- A simulation study with a novel cardiac muscle contraction model that includes titin and tropomyosin

Publication: PMID 16860336

This model is known to run in both OpenCell and COR. The current model is based on the M1 model from the paper, but other variants are possible via simple modifications. In particular, to recreate the published results found in most of the paper, Ca(2+) concentration was modeled as an explicit function of time, and graphed on a log scale.
Abstract: A stretch-induced increase of active tension is one of the most important properties of the heart, known as the Frank-Starling law. Although a variation of myofilament Ca(2+) sensitivity with sarcomere length (SL) change was found to be involved, the underlying molecular mechanisms are not fully clarified. Some recent experimental studies indicate that a reduction of the lattice spacing between thin and thick filaments, through the increase of passive tension caused by the sarcomeric protein titin with an increase in SL within the physiological range, promotes formation of force-generating crossbridges (Xbs). However, the mechanism by which the Xb concentration determines the degree of cooperativity for a given SL has so far evaded experimental elucidation. In this simulation study, a novel, rather simple molecular-based cardiac contraction model, appropriate for integration into a ventricular cell model, was designed, being the first model to introduce experimental data on titin-based radial tension to account for the SL-dependent modulation of the interfilament lattice spacing and to include a conformational change of troponin I (TnI). Simulation results for the isometric twitch contraction time course, the length-tension and the force-[Ca(2+)] relationships are comparable to experimental data. A complete potential Frank-Starling mechanism was analyzed by this simulation study. The SL-dependent modulation of the myosin binding rate through titin's passive tension determines the Xb concentration which then alters the degree of positive cooperativity affecting the rate of the TnI conformation change and causing the Hill coefficient to be SL-dependent.
The original paper reference is cited below:
Mechanism of the Frank-Starling law-- A simulation study with a novel cardiac muscle contraction model that includes titin and tropomyosin, Natalie S. Schneider, Takao Shimayoshi, Akira Amano, Tetsuya Matsuda, 2006, Journal of Molecular and Cellular Cardiology, 41, 522-536. PubMed ID: 16860336

Component parameters
  values: A_iso = 9000 mN per mm2 per mM, k_off = 0.2 per msec, k_on = 17.3 per mM per msec, k_onI = 0.2 per msec, k_offi = 0.075 per msec, k_OFF = -0.32, k_xboff = -1.37, k_tmoff = 0.067 per msec, k_tmonc = 0.014 per msec, k_tmRU = 10, k_tmxb = -1.86, k_12 = 2 per mM per msec, k_minus12 = 0.6 per msec, k_Titin = 0.2, k_3c = 0.025 per msec, k_3f = 50, k_3xb = -1.23, k_minus3 = 0.008 per msec, k_4 = 0.077 per msec, k_minus4 = 0.001 per msec, k_5 = 0.03723 per msec
Component active_force
  F_b = A_iso * (RUA_MADPPi + RUA_MADP)
Component Ca_binding_rate
  Q_CaB = k_on * RUNA * Ca - k_off * RUTCa_off
Component TnI_conf_change_rate
  Q_TCaA = k_onI * RUTCa_off - k_offI * RUTCa_on
  k_offI = k_offi * (1 + k_OFF * RUA / RU_total)^2 * (1 + k_xboff * (RUA_MADPPi + RUA_MADP) / RU_total)^4.4
Component Tm_conf_change_rate
  Q_TMA = k_tmon * RUTCa_on - k_tmoff * RUTM_on
  k_tmon = k_tmonc * RUTCa_on / RU_total * (1 + k_tmRU * RUTM_on / RU_total)^2 * (1 + k_tmxb * (RUA_MADPPi + RUA_MADP) / RU_total)^2
Component myosin_binding_rate
  Q_MB = k_12 * KTitin * MADPPi * RUTM_on_eff - k_minus12 * RUAMADPPi
Component KTitin
  f_titinNormal = k_Titin * 9.9663 / (1 + exp((L / L_0 + 1.0639) / 0.0696))
  f_titinDamaged = k_Titin * ((-31) * L / L_0 + 40)
  KTitin = {f_titinNormal if L <= 1.1; otherwise f_titinDamaged}
Component Force_Generating_rate
  Q_Fgen = k_3 * RUAMADPPi - k_minus3 * RUA_MADPPi
  k_3 = k_3c * (1 + k_3f * (RUTCa_on_eff + RUTM_on_eff + RUAMADPPi) / RU_total)^2 * (1 + k_3xb * (RUA_MADPPi + RUA_MADP) / RU_total)^2
Component Pi_release_rate
  Q_PiR = k_4 * RUA_MADPPi - k_minus4 * RUA_MADP
Component ADP_release_rate
  Q_ADPR = k_5 * RUA_MADP
Component RU_species
  values: RUTCa_off = 0 mM, RUTCa_on = 0 mM, RUTM_on = 0 mM, RUAMADPPi = 0 mM, RUA_MADPPi = 0 mM, RUA_MADP = 0 mM, Ca = 0.01 mM, RU_total = 0.0726 mM, MADPPi = 0.1375 mM
  d(RUTCa_off)/dtime = Q_CaB - Q_TCaA
  d(RUTCa_on)/dtime = Q_TCaA - Q_TMA
  d(RUTM_on)/dtime = Q_TMA - Q_MB + Q_ADPR
  d(RUAMADPPi)/dtime = Q_MB - Q_Fgen
  d(RUA_MADPPi)/dtime = Q_Fgen - Q_PiR
  d(RUA_MADP)/dtime = Q_PiR - Q_ADPR
  d(Ca)/dtime = -Q_CaB
  RUNA = RU_total - (RUTCa_off + RUTCa_on + RUTM_on + RUAMADPPi + RUA_MADPPi + RUA_MADP)
  RUA = RUTCa_on + RUTM_on + RUAMADPPi + RUA_MADPPi + RUA_MADP
  RUTM_on_eff = alpha * RUTM_on
  RUTCa_on_eff = alpha * RUTCa_on
Component alpha
  alpha = {1.5 * L / L_0 - 0.5 if L < 1; 1 if 1 <= L and L < 1.1; otherwise (-1.6) * L / L_0 + 2.76}
Component length
  values: L_0 = 0.001 mmeter
  L = L_0